Thiamine diphosphate biosynthesis in Pasteurella multocida (strain Pm70)

Class: Cofactor biosynthesis

Member: tRNA sulfurtransferase, gene thiI (PM0535), UniProt P57849, EC 2.8.1.4
  [ThiI sulfur-carrier protein]-S-sulfanyl-L-cysteine + a uridine in tRNA + 2 reduced [2Fe-2S]-[ferredoxin] + ATP + H(+) = [ThiI sulfur-carrier protein]-L-cysteine + a 4-thiouridine in tRNA + 2 oxidized [2Fe-2S]-[ferredoxin] + AMP + diphosphate [RHEA:24176]
  [ThiS sulfur-carrier protein]-C-terminal Gly-Gly-AMP + S-sulfanyl-L-cysteinyl-[cysteine desulfurase] + AH2 = [ThiS sulfur-carrier protein]-C-terminal-Gly-aminoethanethioate + L-cysteinyl-[cysteine desulfurase] + A + AMP + 2 H(+) [RHEA:43340]
  Location: Cytoplasm
  Evidence for the pathway: by sequence model

Sub-pathway: 4-methyl-5-(2-phosphoethyl)-thiazole from 5-(2-hydroxyethyl)-4-methylthiazole
Step 1 of 1: Hydroxyethylthiazole kinase, gene thiM (PM1262), UniProt P57931, EC 2.7.1.50
  5-(2-hydroxyethyl)-4-methylthiazole + ATP = 4-methyl-5-(2-phosphooxyethyl)-thiazole + ADP + H(+) [RHEA:24212]
  Cofactors: Mg(2+)
  Evidence for the pathway: by sequence model

Sub-pathway: thiamine phosphate from 4-amino-2-methyl-5-diphosphomethylpyrimidine and 4-methyl-5-(2-phosphoethyl)-thiazole
Step 1 of 1: Thiamine-phosphate synthase, gene thiE (PM1260), UniProt P57930, EC 2.5.1.3
  2-[(2R,5Z)-2-carboxy-4-methylthiazol-5(2H)-ylidene]ethyl phosphate + 4-amino-2-methyl-5-(diphosphooxymethyl)pyrimidine + 2 H(+) = thiamine phosphate + CO2 + diphosphate [RHEA:47844]
  2-(2-carboxy-4-methylthiazol-5-yl)ethyl phosphate + 4-amino-2-methyl-5-(diphosphooxymethyl)pyrimidine + 2 H(+) = thiamine phosphate + CO2 + diphosphate [RHEA:47848]
  4-methyl-5-(2-phosphooxyethyl)-thiazole + 4-amino-2-methyl-5-(diphosphooxymethyl)pyrimidine + H(+) = thiamine phosphate + diphosphate [RHEA:22328]
  Cofactors: Mg(2+)
  Function: Condenses 4-methyl-5-(beta-hydroxyethyl)thiazole monophosphate (THZ-P) and 2-methyl-4-amino-5-hydroxymethyl pyrimidine pyrophosphate (HMP-PP) to form thiamine monophosphate (TMP).
  Evidence for the pathway: by sequence model
